MicroRNA Bta-miR-24-3p Suppressed Galectin-9 Expression through TLR4/NF-ĸB Signaling Pathway in LPS-Stimulated Bovine Endometrial Epithelial Cells
MicroRNA Bta-miR-24-3p Suppressed Galectin-9 Expression through TLR4/NF-ĸB Signaling Pathway in LPS-Stimulated Bovine Endometrial Epithelial Cells. Ayodele Olaolu Oladejo, et al. Cells. 2021 Dec;10(12):3299. PMC8699331, F9

Schematic representation of the anti-inflammatory effect related signal transduction pathway in Bta-miR-24-3pon LPS-triggered bovine endometrial epithelial cells. This picture shows the induction of the cell with LPS to trigger an inflammatory response, which elevated the LGALS9 gene expression, and this gene expression was downregulated by Bta-miR-24-3p mimic. Likewise, knockdown of LGALS9 (si-LGALS9) leads to suppression of inflammatory response.
